EC 3.1.4.4: phospholipase D (BRENDA) (part 14 of 23)

Function (continued):
- physiological function (roles of phospholipase D in epidermal growth factor receptor, EGFR, signaling, modelling, overview. Coordination of EGF signaling by the PX domain of PLD, detailed overview. PLD is a key mediator of EGFR function, and can be directly regulated by upstream binding partners in an EGF-dependent manner); Cricetulus griseus, Mus musculus, Homo sapiens, Rattus norvegicus, Bos taurus, Oryctolagus cuniculus [Lee 2009b]
- physiological function (the PLD1 protein in the heart is strongly associated with the early postnatal development of the heart in rats. Isozyme PLD1, but not PLD2, is the major PLD isozyme involved in the natal and postnatal development of the rat heart); Rattus norvegicus [Moon 2008]
- physiological function (the mRNA level of Pld-1 is inversely correlated with aging. RNAi-mediated knockdown of Pld-1 expression in nematodes enhances reactive oxygen species and lipofuscin accumulation and decreases lifespan, motility, and resistance to stress. Pld-1 knockdown represses the long lifespan of age-1 and akt-1 mutants but does not further reduce the lifespan of daf-16 mutants. The reactive oxygen species scavenger N-acetyl-L-cysteine attenuates the lifespan shortening and age-related biomarkers triggered by pld-1 knockdown. Pld-1 RNAi downregulates the expression of daf-16 target genes such as sod-3, dod-11, and mtl-1 in nematodes); Caenorhabditis elegans [Park 2018]
- physiological function (the phospholipid degrading PLD plays an important role in regulation of cytoskeleton remodelling); Nicotiana tabacum [Pejchar 2008]
- physiological function (vesicular trafficking such as macropinocytosis is a dynamic process that requires coordinated interactions between specialized proteins and lipids that involves PLD and its physiological activator, the fission protein CtBP1/BARS in agonist-induced macropinocytosis, overview. Molecular mechanisms of lipid remodelling regulation during macropinocytosis. PLD-catalysed PtdOH formation may be necessary for EGF-induced macropinocytosis); Rattus norvegicus [Haga 2009]

Expression:
- down-regulated (PLD is suppressed in endothelial cell senescence); Homo sapiens [Webb 2010]
- down-regulated (triptolide, a natural, biologically active compound as a diterpenoid triepoxide originally purified from the Chinese herb Tripterygium wilfordii, induces suppression of phospholipase D expression, inhibits proliferation of MDA-MB-231 breast cancer cells and significantly inhibits PLD promoter activity in cells expressing the PLD promoters both PLD isozymes with similar inhibitory potency, triptolide decreases both basal and phorbol 12-myristate 13-acetate-induced PLD activation, overview); Homo sapiens [Kang 2009]
- up-regulated (PLD1 expression is induced by high glucose levels); Homo sapiens [Ma 2010]
- up-regulated (abscisic acid enhances the PLDzeta2 promoter activity in root caps); Arabidopsis thaliana [Taniguchi 2010]
- up-regulated (an increase in PLD2 expression correlates with an enhanced ERK-1/-2 activation following PMA/ionomycin stimulation); Homo sapiens [Hamdi 2008]
- up-regulated (phorbol 12-myristate 13-acetate, PMA, as a tumor promoter enhances PLD1 expression via NFkappaB-dependent signaling pathway and increases cell proliferation and invasion); Homo sapiens [Kang 2009]

Localisation:
- PLD localization, overview; Homo sapiens [Oliveira 2010]
- PLD1 and PLD2 isozymes associate with membrane receptors including G-protein coupled receptors, receptor tyrosine kinases or integrins; Homo sapiens [Brandenburg 2014]
- PLD1 and PLD2 localize mainly to the plasma membrane and several other organelles, including endosomes, lysosomes, secretory granules and the Golgi apparatus; Mammalia [Riebeling 2008]
- PLD1 delivery from cytoplasmic vesicles to the plasma membrane requires the catalytic activity of the enzyme; Homo sapiens [Mor 2009]
- PLD1 is located at most cellular organelles, including the perinuclear region, mitochondria and the Golgi apparatus; Homo sapiens [Cowell 2009]
- TNF-alpha induces the re-localisation of PLD1, but not PLD2, to the cells periphery; Homo sapiens [Sethu 2008]
- ativation of mGluR1 leads to phospholipase D1 translocation in granule cells, activation of mGluR1 triggers migration and thus activation of PLD1 in a cell-specific manner in the cerebellum; Rattus norvegicus [Glitsch 2010]
- enzyme activity is identical in adult and aged nuclear fraction, increases by 25% from adult to aged cerebellum in mitochondrial-synaptosomal fraction, decreases by 18% from adult to aged cerebellum in the microsomal fraction and increases by 14% from adult to aged cerebellum in cytosolic fraction; Rattus norvegicus [Pasquare 2004]
- enzyme exhibits partial co-localization with actin filaments at the adherent interface in proximity to paxilin protein; Homo sapiens [Iyer 2006]
- immunochemicla study on intracellular localization; Rattus norvegicus [Freyberg 2002]
- isozymes PLD1 and PLD2 are localized differently in the cell; Homo sapiens [Fang 2010]
- caveolae (PLD2); Mammalia [Exton 2000]
- cell surface (expression of GFP-tagged PLD1 in COS-1 cells that are stimulated with mastoparan after cultivation in 20 micromol linoleic or linolenic acid for 4 days demonstrate that PLD1 dramatically alters its cellular distribution and is redistributed from intracellular vesicles to the cell surface); Homo sapiens [Gemeinhardt 2008]
- cytoplasm; Glycine max [Abousalham 1993]
- cytoplasm (cytoplasmic localization in root cap cells and in cells of the root transition zone as well as in aerial parts of the plant. PLD is associated with both microtubules and clathrin-coated vesicles and pits); Arabidopsis thaliana [Novak 2018]
- cytoplasm (dense cytoplasmic punta); Rattus norvegicus [Freyberg 2002]
- cytoplasm (localisation in resting cells); Homo sapiens [Sethu 2008]
- cytoplasmic vesicle (expression of GFP-tagged PLD1 in COS-1 cells that are stimulated with mastoparan after cultivation in 20 micromol linoleic or linolenic acid for 4 days demonstrate that PLD1 dramatically alters its cellular distribution and is redistributed from intracellular vesicles to the cell surface); Homo sapiens [Gemeinhardt 2008]
- cytoplasmic vesicle (using a GFP-PLD1 fusion protein PLD1 localizes intensely to intracellular vesicular compartments in the cell bodies and at zones along the edge of the large lamellipodia); Rattus norvegicus [Nagasaki 2008]
- cytosol; Saccharomyces cerevisiae, Papaver somniferum, Brassica napus, Oryza sativa [Tang 2002, Lerchner 2005, Profotova 2006, Shen 2011]
- cytosol (in resting OVCAR-3 cells PLD1 is predominatly localised to vesicular structure in the cytosol. During integrin-mediated spreading cells, both PLD1 and PLD2 predominantly localize at the plasma membrane and distribution of PLD1 closely resembles that of PLD2); Homo sapiens [Chae 2008]
- endoplasmic reticulum (PLD1); Mammalia [Exton 2000]
- endosome; Mammalia [Riebeling 2008]
- endosome (isozyme PLD1); Homo sapiens [Brandenburg 2014]
- endosome (late endosome, PLD1); Mammalia [Exton 2000]
- endosome membrane (PLD1 is associated with late endosomes and also at the plasma membrane. PLD2 is located at the plasma membrane and also associated with clathrin-independent endosomes in HeLa cells); Homo sapiens [Donaldson 2009]
- exosome (stimulation of RBL-2H3 cells with ionimycin triggers phospholipase D2 translocation from plasma membrane to intracellular compartments and the release of exosomes. PLD2 is enriched on exosomes and its activity is correlated to the release of exosomes); Rattus norvegicus [Laulagnier 2004]
- extracellular; Actinomadura sp., Streptomyces sp., Neisseria gonorrhoeae, Streptomyces tendae, Streptomyces sp. NA684 [Kokusho 1987, Simkhada 2007, Edwards 2006, Mander 2009, Matsumoto 2015]
- extracellular (exocellular); Neurospora crassa [Chakravarti 1981]
- extracellular (recombinant protein); Streptomyces sp. [Fedeli 2006]
- extracellular (the enzyme is secreted); Streptomyces chromofuscus [Liu 2014]
- extracellular secretion during early stage of growth; Streptomyces sp. [Lim 2002]
- Golgi apparatus; Drosophila melanogaster, Mammalia, Homo sapiens [Riebeling 2008, Cowell 2009]
- Golgi apparatus (PLD1); Mammalia [Exton 2000]
- Golgi apparatus (isozyme PLD1); Homo sapiens [Brandenburg 2014]
- Golgi apparatus (perinuclear Golgi region); Rattus norvegicus [Freyberg 2002]
- intracellular (isozyme PLD1 is found throughout the cell, but primarily localizes to intracellular compartments, including the Golgi apparatus, endosomes, and the perinuclear region); Homo sapiens [Brandenburg 2014]
- intracellular (phosphorylation of cofilin on Ser3 by LIM-kinase 1 correlates with a relocalisation of PLD1 from a predominantly intracellular localisation to the plasma membrane); Mus musculus, Homo sapiens, Rattus norvegicus [Rudge 2009]
- lamellipodium (using a GFP-PLD2 fusion protein PLD2 is localized to the protruding regions of lamellipodia in migrating cells); Rattus norvegicus [Nagasaki 2008]
- lysosome; Mammalia [Riebeling 2008]
- membrane; Rattus norvegicus, Sus scrofa, Saccharomyces cerevisiae, Tetrahymena pyriformis, Oryza sativa, Homo sapiens, Arabidopsis thaliana, Brassica oleracea [Taki 1981, Taki 1979, Okamura 1994, Ella 1995, Wang 2001a, Yamaguchi 2004, Yamada 2006, Knoepp 2008, Hong 2008b, Tanaka 2013]
- membrane (PLD is predominantly a membrane-bound enzyme); Homo sapiens [Webb 2010]
- membrane (PLD-1, about 80% of total activity, PLD-2, about 20% of total acttivity); Rattus norvegicus [Devlin 2000]
- membrane (PLD1 and PLD2 are observed over the entire platelet mass. PLD1 is observed in small dots while PLD2 is concentrated close to the membrane. After stimulation with thrombin PLD1 and PLD2 rapidly translocate to the proximity of the plasma membrane of platelets); Homo sapiens [Vorland 2008a]
- membrane (PLD1 and PLD2 exhibit three lipid-binding domains in addition to the active site, a PX domain, a PH domain and a polybasic domain that is responsible for PIP2 stimulated enzyme activity and is sufficient for the membrane recruitment of PLD2. ARF is a PLD1 effector in membrane trafficking, mechanism, detailed overview); Mammalia [Riebeling 2008]
- membrane (associated to); Saccharomyces cerevisiae [Tang 2002]
- membrane (detergent insoluble fraction); Homo sapiens [Hodgkin 1999]
- membrane (interaction of the PLD1 PX domain with phosphatidylinositol 3,4,5-trisphosphate and/or phosphatidic acid (or phosphatidylserine) may be an important factor in the spatiotemporal regulation and activation of PLD1); Rattus norvegicus [Stahelin 2004]
- membrane (membrane-associated enzyme); Homo sapiens [Rappley 2009]
- membrane (transmembrane enzyme); Phytophthora infestans [Meijer 2005]
- membrane raft (isozyme PLD1 and isozyme PLD2, the latter is almost exclusively present at the plasma membrane in lipid raft fractions); Homo sapiens [Brandenburg 2014]
- microsome; Tetrahymena pyriformis, Fragaria x ananassa, Brassica napus [Wang 2001a, Yuan 2005, Profotova 2006]
- mitochondrion; Fragaria x ananassa, Homo sapiens [Yuan 2005, Cowell 2009]
- mitotic spindle (in dividing cells of root apical meristem and leaf petiole epidermis, enzyme is enriched in mitotic spindles and phragmoplasts); Arabidopsis thaliana [Novak 2018]
- neurite (regulation of neurite outgrowth by PLD, overview); Mus musculus, Homo sapiens, Rattus norvegicus [Kanaho 2009]
- nucleus (upon treatment with Brefeldin A); Rattus norvegicus [Freyberg 2002]
- particle-bound; Rattus norvegicus [Ueda 2001]
- perinuclear region (isozyme PLD1); Homo sapiens [Brandenburg 2014]
- perinuclear space; Homo sapiens [Cowell 2009]
- perinuclear space (PLD1 is localized to perinuclear vesicles of resting HUVEC cells); Homo sapiens [Disse 2009]
- perinuclear space (using a GFP-PoPLD fusion protein it is shown that PoPLD is localized as a distinct ring-shaped form surrounding the rim of the nucleus in epithelioma papillosum cells, indicating that PoPLD may be localized in the peri-nuclear membrane, such as endoplasmic reticulum, Golgi and secretory granules, and lysosomal/endosomal compartment); Paralichthys olivaceus [Jeon 2008]
- periplasm; Pseudomonas aeruginosa [Wilderman 2001]
- phagosome (PLD1 actively translocates to the phagosomal wall after particle ingestion); Homo sapiens [Cadwallader 2004]
- phragmoplast (in dividing cells of root apical meristem and leaf petiole epidermis, enzyme is enriched in mitotic spindles and phragmoplasts); Arabidopsis thaliana [Novak 2018]
- plasma membrane; Homo sapiens, Mammalia, Arabidopsis thaliana [Disse 2009, Chae 2008, Wright 2008, Riebeling 2008, Idkowiak-Baldys 2009, Hong 2009a]
- plasma membrane (PLD1 and PLD2); Homo sapiens [Mor 2009]
- plasma membrane (PLD1 is associated with late endosomes and also at the plasma membrane. PLD2 is located at the plasma membrane and also associated with clathrin-independent endosomes in HeLa cells); Homo sapiens [Donaldson 2009]
- plasma membrane (PLD2); Mammalia [Exton 2000]
- plasma membrane (a significant fraction of PLD1 translocates to the plasma membrane after 5 min of histamine stimulation of HUVECs); Homo sapiens [Disse 2009]
- plasma membrane (associated); Arabidopsis thaliana [Hong 2009b]
- plasma membrane (expression of GFP-tagged PLD1 in COS-1 cells that are stimulated with mastoparan after cultivation in 20 micromol linoleic or linolenic acid for 4 days demonstrate that PLD2 does not alter its cellular distribution and maintains its localisation at the plasma membrane); Homo sapiens [Gemeinhardt 2008]
- plasma membrane (isozyme PLD2 is almost exclusively present at the plasma membrane in lipid raft fractions); Homo sapiens [Brandenburg 2014]
- plasma membrane (phosphorylation of cofilin on Ser3 by LIM-kinase 1 correlates with a relocalisation of PLD1 from a predominantly intracellular localisation to the plasma membrane); Mus musculus, Homo sapiens, Rattus norvegicus [Rudge 2009]
- plasma membrane (stimulation of RBL-2H3 cells with ionimycin triggers phospholipase D2 translocation from plasma membrane to intracellular compartments and the release of exosomes); Rattus norvegicus [Laulagnier 2004]
- plasma membrane (tightly associated to); Arabidopsis thaliana [Wang 2001b]
- plasma membrane (translocation of OLD to the plasma membrane); Mus musculus, Homo sapiens [Issuree 2009]
- plasma membrane (translocation to the plasma membrane of PLD1, but not PLD2, is inhibited by forskolin and protein kinase A); Homo sapiens [Vorland 2008b]
- secretory granule; Mammalia [Riebeling 2008]
- soluble; Streptomyces chromofuscus [El Kirat 2002]
- tonoplast; Oryza sativa [Shen 2011]
- tonoplast (N-terminal regulatory domain of protein is sufficient for sorting to the tonoplast. Under phosphate deprivation, PLDzeta2 remains localized to the tonoplast, but its distribution is uneven and preferentially close to mitochondria and beside chloroplasts); Arabidopsis thaliana [Yamaryo 2008]
- vacuole (protein bodies); Vigna radiata [Herman 1980]
- vesicle (cytoplasmic vesicles, PLD1); Homo sapiens [Mor 2009]

Source tissue:
- dynamic expression pattern of pld1 during early zebrafish development, overview; Danio rerio [Zeng 2009]
- genes OsPLDalpha1, OsPLDalpha5, and OsPLDbeta1 are highly expressed in most tissues. Expression patterns of PLD genes in rice cell culture, and roots, leaf sheaths, leaf blades, and immature seeds under normal growth conditions; Oryza sativa [Yamaguchi 2009]
- isozyme PLD2 is widely expressed in mammalian cells; Homo sapiens [Knoepp 2008]
- pattern of PLD1 amd PLD2 isozyme expression during development of the rat heart, overview; Rattus norvegicus [Moon 2008]
- phospholipase D isozymes are overexpressed in various human tumor tissues and involved in tumorigenesis; Homo sapiens [Park 2009]
- rickettsiae from L929 cells; Rickettsia prowazekii [Driskell 2009]
- semi-quantitative PCR analysis of PLD expression and tissue distribvution; Nicotiana tabacum [Pleskot 2010]
- semi-quantitative RT-PCR expression analysis of PLDalpha, overview; Jatropha curcas [Liu 2010]
- senescent cells show reduced levels of PLD activity. Ceramide levels are increased coincidentally with reduced PLD activity in senescent cells; Homo sapiens [Webb 2010]
- ubiquitous expression of PLD1; Homo sapiens [Cowell 2009]
- ubiquitous expression of isozymes PLD1 and PLD2, isozyme PLD1 exhibits low expression in peripheral blood leukocytes and synovial tissue, and isozyme PLD2 is poorly expressed in liver, skeletal muscle, and articular chondrocytes; Homo sapiens [Brandenburg 2014]
- 3Y1 cell; Rattus norvegicus [Hui 2004]
- 3Y1-B clone 1 cell (fibroblast cell line); Rattus norvegicus [Lee 2009b]
- A-172 cell (a glioma cell line); Homo sapiens [Park 2009]
- A-431 cell; Homo sapiens [Lee 2009b]
- A-549 cell (native or infected with Mycobacterium tuberculosis strain H73Rv, that is localized in endosomes at immature stage, CpG oligodeoxynucleotides treatment promotes maturation to mature phagolysosomes); Homo sapiens [Greco 2009]
- alveolar cell type II; Homo sapiens [Greco 2009]
- astrocyte; Homo sapiens [Park 2009]
- astrocyte (primary); Rattus norvegicus [Brandenburg 2008]
- B-16 cell; Mus musculus [Kageyama 2004]
- B-16 cell (melanoma cell); Mus musculus [Kato 2007]
- blood platelet (concentrated platelet-rich plasma is used); Homo sapiens [Vorland 2008a, Vorland 2008b]

References:
[Kokusho 1987] Kokusho, Y.; Kato, S.; Machida, H.; Iwasaki, S. Purification and properties of phospholipase D from Actinomadura sp.strain no.362 (1987), Agric. Biol. Chem., 51, 2515-2524.
[Taki 1981] Taki, T.; Kanfer, J.N. Phospholipase D from rat brain (1981), Methods Enzymol., 71, 746-750.
[Chakravarti 1981] Chakravarti, D.N.; Chakravarti, B.; Chakrabarti, P. Studies on phospholipase activities in Neurospora crassa conidia (1981), Arch. Biochem. Biophys., 206, 392-402.
[Herman 1980] Herman, E.M.; Chrispeels, M.J. Characteristics and subcellular localization of phosphoplipase D and phosphatidic acid phosphatase in mung bean cotyledons (1980), Plant Physiol., 66, 1001-1007.
[Taki 1979] Taki, T.; Kanfer, J.N. Partial purification and properties of a rat brain phospholipase (1979), J. Biol. Chem., 254, 9761-9765.
[Hodgkin 1999] Hodgkin, M.N.; Clark, J.M.; Rose, S.; Saqib, K.; Wakelam, M.J. Characterization of the regulation of phospholipase D activity in the detergent-insoluble fraction of HL60 cells by protein kinase C and small G-proteins (1999), Biochem. J., 339, 87-93.
[Abousalham 1993] Abousalham, A.; Riviere, M.; Teissere, M.; Verger, R. Improved purification and biochemical characterization of phospholipase D from cabbage (1993), Biochim. Biophys. Acta, 1158, 1-7.
[Okamura 1994] Okamura, S.; Yamashita, S. Purification and characterization of phosphatidylcholine phospholipase D from pig lung (1994), J. Biol. Chem., 269, 31207-31213.
[Ella 1995] Ella, K.M.; Dolan, J.W.; Meier, K.E. Characterization of a regulated form of phospholipase D in the yeast Saccharomyces cerevisiae (1995), Biochem. J., 307, 799-805.
[Exton 2000] Exton, J.H. Phospholipase D (2000), Ann. N. Y. Acad. Sci., 905, 61-68.
[Ueda 2001] Ueda, N.; Liu, Q.; Yamanaka, K. Marked activation of the N-acylphosphatidylethanolamine-hydrolyzing phosphodiesterase by divalent cations (2001), Biochim. Biophys. Acta, 1532, 121-127.
[Tang 2002] Tang, X.; Waksman, M.; Ely, Y.; Liscovitch, M. Characterization and regulation of yeast Ca2+-dependent phosphatidylethanolamine-phospholipase D activity (2002), Eur. J. Biochem., 269, 3821-3830.
[El Kirat 2002] El Kirat, K.; Besson, F.; Prigent, A.F.; Chauvet, J.P.; Roux, B. Role of calcium and membrane organization on phospholipase D localization and activity. Competition between a soluble and an insoluble substrate (2002), J. Biol. Chem., 277, 21231-21236.
[Wang 2001a] Wang, S.; Banno, Y.; Nakashima, S.; Nozawa, Y. Enzymatic characterization of phospholipase D of protozoan Tetrahymena cells (2001), J. Eukaryot. Microbiol., 48, 194-201.
[Lim 2002] Lim, S.K.; Choi, J.W.; Chung, M.H.; Lee, E.T.; Khang, Y.H.; Kim, S.D.; Nam, D.H. Production and characterization of extracellular phospholipase D from Streptomyces sp. YU100 (2002), J. Microbiol. Biotechnol., 12, 189-195.
[Freyberg 2002] Freyberg, Z.; Bourgoin, S.; Shields, D. Phospholipase D2 is localized to the rims of the Golgi apparatus in mammalian cells (2002), Mol. Biol. Cell, 13, 3930-3942.
[Devlin 2000] Devlin, M.A.; Das, S.; Singh, I.; Bourgoin, S.; Brindley, D.N.; Ginsberg, J. The characterization of phospholipase D in FRTL-5 thyroid cells (2000), Mol. Cell. Endocrinol., 167, 107-115.
[Wang 2001b] Wang, C.; Wang, X. A novel phospholipase D of Arabidopsis that is activated by oleic acid and associated with the plasma membrane (2001), Plant Physiol., 127, 1102-1112.
[Wilderman 2001] Wilderman, P.J.; Vasil, A.I.; Johnson, Z.; Vasil, M.L. Genetic and biochemical analyses of a eukaryotic-like phospholipase D of Pseudomonas aeruginosa suggest horizontal acquisition and a role for persistence in a chronic pulmonary infection model (2001), Mol. Microbiol., 39, 291-303.
[Lerchner 2005] Lerchner, A.; Mansfeld, J.; Schaeffner, I.; Schoeps, R.; Beer, H.K.; Ulbrich-Hofmann, R. Two highly homologous phospholipase D isoenzymes from Papaver somniferum L. with different transphosphatidylation potential (2005), Biochim. Biophys. Acta, 1737, 94-101.
[Cadwallader 2004] Cadwallader, K.A.; Uddin, M.; Condliffe, A.M.; Cowburn, A.S.; White, J.F.; Skepper, J.N.; Ktistakis, N.T.; Chilvers, E.R. Effect of priming on activation and localization of phospholipase D-1 in human neutrophils (2004), Eur. J. Biochem., 271, 2755-2764.
[Laulagnier 2004] Laulagnier, K.; Grand, D.; Dujardin, A.; Hamdi, S.; Vincent-Schneider, H.; Lankar, D.; Salles, J.P.; Bonnerot, C.; Perret, B.; Record, M. PLD2 is enriched on exosomes and its activity is correlated to the release of exosomes (2004), FEBS Lett., 572, 11-14.
[Meijer 2005] Meijer, H.J.G.; Latijnhouwers, M.; Ligterink, W.; Govers, F. A transmembrane phospholipase D in Phytophthora, a novel PLD subfamily (2005), Gene, 350, 173-182.
[Kageyama 2004] Kageyama, A.; Oka, M.; Okada, T.; Nakamura, S.i.; Ueyama, T.; Saito, N.; Hearing, V.J.; Ichihashi, M.; Nishigori, C. Down-regulation of melanogenesis by phospholipase D2 through ubiquitin proteasome-mediated degradation of tyrosinase (2004), J. Biol. Chem., 279, 27774-27780.
[Stahelin 2004] Stahelin, R.V.; Ananthanarayanan, B.; Blatner, N.R.; Singh, S.; Bruzik, K.S.; Murray, D.; Cho, W. Mechanism of membrane binding of the phospholipase D1 PX domain (2004), J. Biol. Chem., 279, 54918-54926.
[Pasquare 2004] Pasquare, S.J.; Salvador, G.A.; Giusto, N.M. Phospholipase D and phosphatidate phosphohydrolase activities in rat cerebellum during aging (2004), Lipids, 39, 553-560.
[Hui 2004] Hui, L.; Abbas, T.; Pielak, R.M.; Joseph, T.; bargonetti, J.; Foster, D.A. Phospholipase D elevates the level of MDM2 and suppresses DNA damage-induced increase in p53 (2004), Mol. Cell. Biol., 24, 5677-5686.
[Yamaguchi 2004] Yamaguchi, T.; Tanabe, S.; Minami, E.; Shibuya, N. Activation of phospholipase D induced by hydrogen peroxide in suspension-cultured rice cells (2004), Plant Cell Physiol., 45, 1261-1270.
[Yuan 2005] Yuan, H.; Chen, L.; Paliyath, G.; Sullivan, A.; Murr, D.P. Characterization of microsomal and mitochondrial phospholipase D activities and cloning of a phospholipase D alpha cDNA from strawberry fruits (2005), Plant Physiol. Biochem., 43, 535-547.
[Yamada 2006] Yamada, Y.; Banno, Y.; Yoshida, H.; Kikuchi, R.; Akao, Y.; Murate, T.; Nozawa, Y. Catalytic inactivation of human phospholipase D2 by a naturally occurring Gly901Asp mutation (2006), Arch. Med. Res., 37, 696-699.
[Simkhada 2007] Simkhada, J.R.; Cho, S.S.; Lee, H.J.; Yoo, J.C. Purification and biochemical properties of phospholipase D (PLD57) produced by Streptomyces sp. CS-57 (2007), Arch. Pharm. Res., 30, 1302-1308.
[Edwards 2006] Edwards, J.L.; Apicella, M.A. Neisseria gonorrhoeae PLD directly interacts with Akt kinase upon infection of primary, human, cervical epithelial cells (2006), Cell. Microbiol., 8, 1253-1271.
[Kato 2007] Kato, Y.; Ozawa, S.; Tsukuda, M.; Kubota, E.; Miyazaki, K.; St-Pierre, Y.; Hata, R. Acidic extracellular pH increases calcium influx-triggered phospholipase D activity along with acidic sphingomyelinase activation to induce matrix metalloproteinase-9 expression in mouse metastatic melanoma (2007), FEBS J., 274, 3171-3183.
[Yamaryo 2008] Yamaryo, Y.; Dubots, E.; Albrieux, C.; Baldan, B.; Block, M.A. Phosphate availability affects the tonoplast localization of PLDzeta2, an Arabidopsis thaliana phospholipase D (2008), FEBS Lett., 582, 685-690.
[Iyer 2006] Iyer, S.S.; Agrawal, R.S.; Thompson, C.R.; Thompson, S.; Barton, J.A.; Kusner, D.J. Phospholipase D1 regulates phagocyte adhesion (2006), J. Immunol., 176, 3686-3696.
[Fedeli 2006] Fedeli, C.; Carrea, G.; Monti, D. On the effects of site-specific mutations on activity and expression of the Streptomyces PMF phospholipase D (2006), J. Mol. Catal. B, 41, 1-7.
[Profotova 2006] Profotova, B.; Burketova, L.; Novotna, Z.; Martinec, J.; Valentova, O. Involvement of phospholipases C and D in early response to SAR and ISR inducers in Brassica napus plants (2006), Plant Physiol. Biochem., 44, 143-151.
[Gemeinhardt 2008] Gemeinhardt, A.; Alfalah, M.; Gueck, T.; Naim, H.; Fuhrmann, H. The influence of linoleic and linolenic acid on activity and intracellular localisation of phospholipase D in COS-1 cells (2008), Biol. Chem., 390, 253-258.
[Disse 2009] Disse, J.; Vitale, N.; Bader, M.F.; Gerke, V. Phospholipase D1 is specifically required for regulated secretion of von Willebrand factor from endothelial cells (2009), Blood, 113, 973-980.
[Nagasaki 2008] Nagasaki, A.; Inotsume, K.; Kanada, M.; Uyeda, T.Q. Phospholipase D is essential for keratocyte-like migration of NBT-II cells (2008), Cell Struct. Funct., 33, 27-33.
[Jeon 2008] Jeon, S.J.; Kim, M.S.; Ahn, S.J.; Seo, J.S.; Lim, S.U.; Sung, J.H.; Kim, N.Y.; Jeong, H.D.; Lee, H.H.; Chung, J.K. Cloning and characterization of phospholipase D from olive flounder (Paralichthys olivaceus) (2008), Fish Shellfish Immunol., 24, 542-550.
[Sethu 2008] Sethu, S.; Mendez-Corao, G.; Melendez, A.J. Phospholipase D1 plays a key role in TNF-alpha signaling (2008), J. Immunol., 180, 6027-6034.
[Chae 2008] Chae, Y.C.; Kim, J.H.; Kim, K.L.; Kim, H.W.; Lee, H.Y.; Heo, W.D.; Meyer, T.; Suh, P.G.; Ryu, S.H. Phospholipase D activity regulates integrin-mediated cell spreading and migration by inducing GTP-Rac translocation to the plasma membrane (2008), Mol. Biol. Cell, 19, 3111-3123.
[Vorland 2008a] Vorland, M.; Holmsen, H. Phospholipase D in human platelets: presence of isoenzymes and participation of autocrine stimulation during thrombin activation (2008), Platelets, 19, 211-224.
[Vorland 2008b] Vorland, M.; Holmsen, H. Phospholipase D activity in human platelets is inhibited by protein kinase A, involving inhibition of phospholipase D1 translocation (2008), Platelets, 19, 300-307.
[Mander 2009] Mander, P.; Simkhada, J.R.; Cho, S.S.; Park, S.J.; Choi, H.S.; Lee, H.C.; Sohng, J.K.; Yoo, J.C. A novel Ca2+-dependent phospholipase D from Streptomyces tendae, possessing only hydrolytic activity (2009), Arch. Pharm. Res., 32, 1461-1467.
[Wright 2008] Wright, M.H.; Farquhar, M.J.; Aletrari, M.O.; Ladds, G.; Hodgkin, M.N. Identification of caspase 3 motifs and critical aspartate residues in human phospholipase D1beta and phospholipase D2alpha (2008), Biochem. Biophys. Res. Commun., 369, 478-484.
[Rappley 2009] Rappley, I.; Gitler, A.D.; Selvy, P.E.; LaVoie, M.J.; Levy, B.D.; Brown, H.A.; Lindquist, S.; Selkoe, D.J. Evidence that alpha-synuclein does not inhibit phospholipase D (2009), Biochemistry, 48, 1077-1083.
[Hamdi 2008] Hamdi, S.M.; Cariven, C.; Coronas, S.; Malet, N.; Chap, H.; Perret, B.; Salles, J.P.; Record, M. Potential role of phospholipase D2 in increasing interleukin-2 production by T-lymphocytes through activation of mitogen-activated protein kinases ERK1/ERK2 (2008), Biochim. Biophys. Acta, 1781, 263-269.
[Riebeling 2008] Riebeling, C.; Bourgoin, S.; Shields, D. Caspase cleavage of phospholipase D1 in vitro alters its regulation and reveals a novel property of the loop region (2008), Biochim. Biophys. Acta, 1781, 376-382.
[Donaldson 2009] Donaldson, J.G. Phospholipase D in endocytosis and endosomal recycling pathways (2009), Biochim. Biophys. Acta, 1791, 845-849.
[Rudge 2009] Rudge, S.A.; Wakelam, M.J. Inter-regulatory dynamics of phospholipase D and the actin cytoskeleton (2009), Biochim. Biophys. Acta, 1791, 856-861.
[Lee 2009b] Lee, C.S.; Kim, K.L.; Jang, J.H.; Choi, Y.S.; Suh, P.G.; Ryu, S.H. The roles of phospholipase D in EGFR signaling (2009), Biochim. Biophys. Acta, 1791, 862-868.
[Kanaho 2009] Kanaho, Y.; Funakoshi, Y.; Hasegawa, H. Phospholipase D signalling and its involvement in neurite outgrowth (2009), Biochim. Biophys. Acta, 1791, 898-904.
[Oliveira 2010] Oliveira, T.G.; Di Paolo, G. Phospholipase D in brain function and Alzheimer's disease (2010), Biochim. Biophys. Acta, 1801, 799-805.
[Park 2009] Park, M.H.; Ahn, B.H.; Hong, Y.K.; Min, D.S. Overexpression of phospholipase D enhances matrix metalloproteinase-2 expression and glioma cell invasion via protein kinase C and protein kinase A/NF-kappaB/Sp1-mediated signaling pathways (2009), Carcinogenesis, 30, 356-365.
[Pejchar 2008] Pejchar, P.; Pleskot, R.; Schwarzerova, K.; Martinec, J.; Valentova, O.; Novotna, Z. Aluminum ions inhibit phospholipase D in a microtubule-dependent manner (2008), Cell Biol. Int., 32, 554-556.
[Greco 2009] Greco, E.; Santucci, M.B.; Quintiliani, G.; Papi, M.; De Spirito, M.; Fraziano, M. CpG oligodeoxynucleotides promote phospholipase D dependent phagolysosome maturation and intracellular mycobacterial killing in M. tuberculosis infected type II alveolar epithelial cells (2009), Cell. Immunol., 259, 1-4.
[Zeng 2009] Zeng, X.X.; Zheng, X.; Xiang, Y.; Cho, H.P.; Jessen, J.R.; Zhong, T.P.; Solnica-Krezel, L.; Brown, H.A. Phospholipase D1 is required for angiogenesis of intersegmental blood vessels in zebrafish (2009), Dev. Biol., 328, 363-376.
[Haga 2009] Haga, Y.; Miwa, N.; Jahangeer, S.; Okada, T.; Nakamura, S. CtBP1/BARS is an activator of phospholipase D1 necessary for agonist-induced macropinocytosis (2009), EMBO J., 28, 1197-1207.
[Kang 2009] Kang, D.W.; Lee, J.Y.; Oh, D.H.; Park, S.Y.; Woo, T.M.; Kim, M.K.; Park, M.H.; Jang, Y.H.; Min, d.o..S. Triptolide-induced suppression of phospholipase D expression inhibits proliferation of MDA-MB-231 breast cancer cells (2009), Exp. Mol. Med., 41, 678-685.
[Issuree 2009] Issuree, P.D.; Pushparaj, P.N.; Pervaiz, S.; Melendez, A.J. Resveratrol attenuates C5a-induced inflammatory responses in vitro and in vivo by inhibiting phospholipase D and sphingosine kinase activities (2009), FASEB J., 23, 2412-2424.
[Glitsch 2010] Glitsch, M.D. Activation of native TRPC3 cation channels by phospholipase D (2010), FASEB J., 24, 318-325.
[Driskell 2009] Driskell, L.O.; Yu, X.J.; Zhang, L.; Liu, Y.; Popov, V.L.; Walker, D.H.; Tucker, A.M.; Wood, D.O. Directed mutagenesis of the Rickettsia prowazekii pld gene encoding phospholipase D (2009), Infect. Immun., 77, 3244-3248.
[Idkowiak-Baldys 2009] Idkowiak-Baldys, J.; Baldys, A.; Raymond, J.R.; Hannun, Y.A. Sustained receptor stimulation leads to sequestration of recycling endosomes in a classical protein kinase C- and phospholipase D-dependent manner (2009), J. Biol. Chem., 284, 22322-22331.
[Fang 2010] Fang, M.; Olivares-Navarrete, R.; Wieland, M.; Cochran, D.L.; Boyan, B.D.; Schwartz, Z. The role of phospholipase D in osteoblast response to titanium surface microstructure (2010), J. Biomed. Mater. Res. A, 93, 897-909.
[Cowell 2009] Cowell, C.F.; Doeppler, H.; Yan, I.K.; Hausser, A.; Umezawa, Y.; Storz, P. Mitochondrial diacylglycerol initiates protein-kinase D1-mediated ROS signaling (2009), J. Cell Sci., 122, 919-928.
[Moon 2008] Moon, C.; Kim, H.; Kim, S.; Lee, Y.; Shin, M.K.; Min, d.o..S.; Shin, T. Transient expression of phospholipase D1 during heart development in rats (2008), J. Vet. Med. Sci., 70, 411-413.
[Liu 2010] Liu, B.; Yao, L.; Wang, W.; Gao, J.; Chen, F.; Wang, S.; Xu, Y.; Tang, L.; Jia, Y. Molecular cloning and characterization of phospholipase D from Jatropha curcas (2010), Mol. Biol. Rep., 37, 939-946.
[Webb 2010] Webb, L.M.; Arnholt, A.T.; Venable, M.E. Phospholipase D modulation by ceramide in senescence (2010), Mol. Cell. Biochem., 337, 153-158.
[Mor 2009] Mor, A.; Wynne, J.P.; Ahearn, I.M.; Dustin, M.L.; Du, G.; Philips, M.R. Phospholipase D1 regulates lymphocyte adhesion via upregulation of Rap1 at the plasma membrane (2009), Mol. Cell. Biol., 29, 3297-3306.
[Knoepp 2008] Knoepp, S.M.; Chahal, M.S.; Xie, Y.; Zhang, Z.; Brauner, D.J.; Hallman, M.A.; Robinson, S.A.; Han, S.; Imai, M.; Tomlinson, S.; Meier, K.E. Effects of active and inactive phospholipase D2 on signal transduction, adhesion, migration, invasion, and metastasis in EL4 lymphoma cells (2008), Mol. Pharmacol., 74, 574-584.
[Hong 2008b] Hong, Y.; Zheng, S.; Wang, X. Dual functions of phospholipase Dalpha1 in plant response to drought (2008), Mol. Plant, 1, 262-269.
[Brandenburg 2008] Brandenburg, L.O.; Konrad, M.; Wruck, C.; Koch, T.; Pufe, T.; Lucius, R. Involvement of formyl-peptide-receptor-like-1 and phospholipase D in the internalization and signal transduction of amyloid beta 1-42 in glial cells (2008), Neuroscience, 156, 266-276.
[Hong 2009a] Hong, Y.; Zhang, W.; Wang, X. Phospholipase D and phosphatidic acid signalling in plant response to drought and salinity (2009), Plant Cell Environ., 33, 627-635.
[Hong 2009b] Hong, Y.; Devaiah, S.P.; Bahn, S.C.; Thamasandra, B.N.; Li, M.; Welti, R.; Wang, X. Phospholipase D epsilon and phosphatidic acid enhance Arabidopsis nitrogen signaling and growth (2009), Plant J., 58, 376-387.
[Pleskot 2010] Pleskot, R.; Potocky, M.; Pejchar, P.; Linek, J.; Bezvoda, R.; Martinec, J.; Valentova, O.; Novotna, Z.; Zarsky, V. Mutual regulation of plant phospholipase D and the actin cytoskeleton (2010), Plant J., 62, 494-507.
[Yamaguchi 2009] Yamaguchi, T.; Kuroda, M.; Yamakawa, H.; Ashizawa, T.; Hirayae, K.; Kurimoto, L.; Shinya, T.; Shibuya, N. Suppression of a phospholipase D gene, OsPLDbeta1, activates defense responses and increases disease resistance in rice (2009), Plant Physiol., 150, 308-319.
[Taniguchi 2010] Taniguchi, Y.Y.; Taniguchi, M.; Tsuge, T.; Oka, A.; Aoyama, T. Involvement of Arabidopsis thaliana phospholipase Dzeta2 in root hydrotropism through the suppression of root gravitropism (2010), Planta, 231, 491-497.
[Ma 2010] Ma, W.N.; Park, S.Y.; Han, J.S. Role of phospholipase D1 in glucose-induced insulin secretion in pancreatic beta cells (2010), Exp. Mol. Med., 42, 456-464.
[Shen 2011] Shen, P.; Wang, R.; Jing, W.; Zhang, W. Rice phospholipase Dalpha is involved in salt tolerance by the mediation of H+-ATPase activity and transcription (2011), J. Integr. Plant Biol., 53, 289-299.
[Tanaka 2013] Tanaka, T.; Kida, T.; Imai, H.; Morishige, J.; Yamashita, R.; Matsuoka, H.; Uozumi, S.; Satouchi, K.; Nagano, M.; Tokumura, A. Identification of a sphingolipid-specific phospholipase D activity associated with the generation of phytoceramide-1-phosphate in cabbage leaves (2013), FEBS J., 280, 3797-3809.
[Liu 2014] Liu, Y.; Zhang, T.; Qiao, J.; Liu, X.; Bo, J.; Wang, J.; Lu, F. High-yield phosphatidylserine production via yeast surface display of phospholipase D from Streptomyces chromofuscus on Pichia pastoris (2014), J. Agric. Food Chem., 62, 5354-5360.
[Brandenburg 2014] Brandenburg, L.O.; Pufe, T.; Koch, T. Role of phospholipase d in G-protein coupled receptor function (2014), Membranes, 4, 302-318.
[Park 2018] Park, J.; Park, J.; Lee, J.; Kim, D.; Hahm, J.; Bae, Y. Role of phospholipase D in the lifespan of Caenorhabditis elegans (2018), Exp. Mol. Med., 50, 008 .
[Novak 2018] Novak, D.; Vadovic, P.; Ovecka, M.; Samajova, O.; Komis, G.; Colcombet, J.; Samaj, J. Gene expression pattern and protein localization of Arabidopsis phospholipase D alpha 1 revealed by advanced light-sheet and super-resolution microscopy (2018), Front. Plant Sci., 9, 371 .
[Matsumoto 2015] Matsumoto, Y.; Sugimori, D. Substrate recognition mechanism of Streptomyces phospholipase D and enzymatic measurement of plasmalogen (2015), J. Biosci. Bioeng., 120, 372-379 .